Reaction: H(+) (MNXM1) [side 1] + ADP (MNXM40333) [side 1] + 3-(2-formyl-6-hydroxy-4-methylphenyl)-8-hydroxy-1,4-dioxonaphthalene-2-carboxylate (MNXM9973) [side 2] + phosphate (MNXM9) [side 1] = ATP (MNXM3) [side 1] + 3-(2-formyl-6-hydroxy-4-methylphenyl)-8-hydroxy-1,4-dioxonaphthalene-2-carboxylate (MNXM9973) [side 1] + H2O (WATER) [side 1]
Mass and charge balanced. Transport between compartments.
Compounds:
- H(+) (MNXM1; mnx:PROTON), H, charge 1, SMILES [H+]
- ADP (MNXM40333; chebi:456216), C10H12N5O10P2, charge -3, SMILES NC1=NC=NC2=C1N=CN2[C@@H]1O[C@H](COP(=O)([O-])OP(=O)([O-])[O-])[C@@H](O)[C@H]1O
- 3-(2-formyl-6-hydroxy-4-methylphenyl)-8-hydroxy-1,4-dioxonaphthalene-2-carboxylate (MNXM9973; metacycM:CPD-12957), C19H11O7, charge -1, SMILES CC1=CC(O)=C(C2=C(C(=O)[O-])C(=O)C3=C(O)C=CC=C3C2=O)C(C=O)=C1
- phosphate (MNXM9; chebi:43474), HO4P, charge -2, SMILES [H]OP(=O)([O-])[O-]
- ATP (MNXM3; chebi:30616), C10H12N5O13P3, charge -4, SMILES NC1=NC=NC2=C1N=CN2[C@@H]1O[C@H](COP(=O)([O-])OP(=O)([O-])OP(=O)([O-])[O-])[C@@H](O)[C@H]1O
- H2O (WATER; mnx:WATER), H2O, charge 0, SMILES [H]O[H]

The same reaction in each source database:
- ModelSEED: H2O [inside] + ATP [inside] + 3-(2-formyl-6-hydroxy-4-methylphenyl)-8-hydroxy-1,4-dioxonaphthalene-2-carboxylate [inside] = ADP [inside] + Phosphate [inside] + H+ [inside] + 3-(2-formyl-6-hydroxy-4-methylphenyl)-8-hydroxy-1,4-dioxonaphthalene-2-carboxylate [outside]

Names: xenobiotic-transporting ATPase; 3.6.3.44-RXN.ce.metaexp.CPD-12957_CPD-12957; ATP phosphohydrolase (steroid-exporting); ATP phosphohydrolase (xenobiotic-exporting); MDR protein; P-glycoprotein; PDR protein; multidrug-resistance protein; pleiotropic-drug-resistance protein; steroid-transporting ATPase
EC numbers: 3.6.3.44 (Transferred entry: 7.6.2.2)
Source identifiers: ModelSEED rxn18728
MetaNetX MNXR175031
